IL26: pathway-derived functional interactions
Reactome functional interaction network. Organism: Homo sapiens.

IL26 is functionally linked, without direction, to [same complex, shared input] IL10RB, IL20RA, JAK1, STAT1, STAT3, TYK2.